Pathway figure: Immune checkpoint of B7-H3 in cancer: from immunology to clinical immunotherapy
Paper: Immune checkpoint of B7-H3 in cancer: from immunology to clinical immunotherapy. Binghao Zhao, et al. J Hematol Oncol. 2022;15:153. PMC9597993, F6
Possible Homo sapiens genes, matched automatically to the figure's text: CD4, TGFB1, PDCD4, MTOR
Possible Mus musculus genes, matched automatically to the figure's text: Cd4, Tgfb1, Pdcd4, Mtor

Caption: Immunology and future clinical immunotherapy of B7-H3. In T cells, OX40 liganded by OX40 L and the CD4/TCR-MHC II-antigen peptide complex elicit the following signals with a number of well-established proinflammatory mediators, such as PI3K, AKT, NFκB and ERK. Through the PI3K/AKT pathway, many downstream signatures are activated, including NFκB, IL-2 production, mTOR activation and Bcl-xl activation. Then, activated NFκB stimulates the release of cytokines and chemokines. The activation of the TGFβ receptor can inhibit the maturation of miR-21 and enhance PDCD4 levels. The translation of the anti-inflammatory cytokine IL-10 is suppressed in this signal, and the level is downregulated. TGFβ1 can participate in the adhesion, migration and invasion of renal cell carcinoma (RCC) cells. Clinical immunotherapy targeting B7-H3 includes blockade of B7-H3 monoclonal antibodies (mAbs), although the ligand is unclear; B7-H3-specific antibody‒drug conjugates (ADCs); B7-H3-specific antibody-dependent cell-mediated cytotoxicity (ADCC); B7-H3 and CD3 bispecific antibodies; engineered chimeric antigen receptor T cells (CAR-T cells); radionucleotides-induced radioimmunotherapy; other combined therapies (combined with PD-L1, PD-L2, etc.)
